A compound

[Properties]
* Formula: C15H24
* Exact mass: 204.1878
* Mol weight: 204.35

[Reactions]
* trans,trans-Farnesyl diphosphate <=> this compound + Diphosphate (R10005, EC 4.2.3.126)

Name of this compound: gamma-Muurolene
KEGG compound C20273
Also called: (+)-gamma-Muurolene

[Cross-references]
* PubChem: 163312013
